KLF12: innate immunity interactions
Curated in InnateDB. Organism: Homo sapiens.

- APP interacts with KLF12 (physical association). protein array, PMID 21832049